# C1a-C1b:*-C6a:C2b-C1b; C2b-C1b:*-*:C1a+C2b-C1b+C1b; C2b-C1b:*-*:C2b+C5a-C1b+C5a
KEGG reaction class RC00156 (atom-type changes at the reaction centre, the different atoms and the matched atoms)

[Substrate-product pairs]
  Glutaryl-CoA / Crotonoyl-CoA

[Reactions]
  Glutaryl-CoA + FAD <=> FADH2 + Crotonoyl-CoA + CO2 (R02487)
  Glutaryl-CoA + Electron-transferring flavoprotein <=> Crotonoyl-CoA + Reduced electron-transferring flavoprotein + CO2 (R02488)

[Pathways]
  Fatty acid degradation (rn00071)
  Lysine degradation (rn00310)
  Benzoate degradation (rn00362)
  Tryptophan metabolism (rn00380)
  Metabolic pathways (rn01100)
  Biosynthesis of secondary metabolites (rn01110)
  Microbial metabolism in diverse environments (rn01120)

[Orthologs]
  glutaryl-CoA dehydrogenase [EC:1.3.8.6] (K00252)
